HNRNPR: pathway-derived functional interactions
Reactome functional interaction network. Organism: Homo sapiens.

HNRNPR acts on [catalysis, same complex, shared input] ACIN1, AQR, BCAS2, BUD13, BUD31, C9ORF78, CACTIN, CASC3, CCAR1, CCDC12, CDC40, CDC5L, CHERP, CRNKL1, CTNNBL1, CWC15, CWC22, CWC25, CWC27, DDX41, DDX42, DDX46, DHX16, DHX35, DHX38, DHX8, DNAJC8, EIF4A3, FAM32A, FAM50A, GPATCH1, GPKOW, HSPA8, ISY1, LENG1, MAGOH, MAGOHB, MFAP1, NKAP, NSRP1, PHF5A, PLRG1, PNN, PPIE, PPIG, PPIL1, PPIL2, PPIL3, PPIL4, PPP1R8, PPWD1, PRCC, PRKRIP1, PRPF18, PRPF19, PRPF38A, PUF60, RBM17, RBM22, RBM5, RBM8A, RBMX2, RNF113A, RNPS1, SAP18, SDE2, SF3A1, SF3A2, SF3A3, SF3B1, SF3B2, SF3B3, SF3B4, SF3B5, SF3B6, SLU7, SMNDC1, SNIP1, SNRPA1, SNRPB2, SNRPN, SNW1, STEEP1, SYF2, TCERG1, U2SURP, UBL5, UPF3B, WBP4, WDR70, XAB2, YJU2, ZMAT2, ZNF830.
HNRNPR acts on [catalysis, shared input] CWF19L2, GCFC2, TFIP11.
HNRNPR acts on and is acted on by [catalysis, same complex, shared input] DHX15, PQBP1, SNRPB, SNRPD1, SNRPD2, SNRPD3, SNRPE, SNRPF, SNRPG, WBP11.
HNRNPR is acted on by [expression control] EP300, HDAC2, SMARCC1.
HNRNPR is functionally linked, without direction, to [same complex, shared input] ALYREF, DDX23, DDX39B, DDX5, DHX9, EFTUD2, GTF2F1, GTF2F2, HTATSF1, IK, LSM2, LSM3, LSM4, LSM5, LSM6, LSM7, LSM8, LUC7L3, MTREX, NCBP1, NCBP2, POLR2A, POLR2B, POLR2C, POLR2D, POLR2E, POLR2F, POLR2G, POLR2H, POLR2I, POLR2J, POLR2K, POLR2L, PPIH, PRP4K, PRPF3, PRPF31, PRPF4, PRPF40A, PRPF6, PRPF8, RBM25, RBM39, RBM42, RBM7, SART1, SF1, SMU1, SNRNP200, SNRNP27, SNRNP40, SNRNP70, SNRPA, SNRPC, SNU13, SRRM1, SRRM2, SRRT, SUGP1, TXNL4A, U2AF1, U2AF1L4, U2AF2, USP39.
HNRNPR is functionally linked, without direction, to [same complex] CD2BP2, CLP1, CPSF1, CPSF2, CPSF3, CPSF4, CPSF6, CPSF7, CSTF1, CSTF2, CSTF2T, CSTF3, ELAVL1, ELAVL2, FIP1L1, FUS, HNRNPA0, HNRNPA1, HNRNPA2B1, HNRNPA3, HNRNPC, HNRNPD, HNRNPF, HNRNPH1, HNRNPH2, HNRNPK, HNRNPL, HNRNPM, HNRNPU, HNRNPUL1, NUDT21, PABPN1, PAPOLA, PCBP1, PCBP2, PCF11, PTBP1, RBMX, SRSF1, SRSF11, SRSF2, SRSF3, SRSF4, SRSF5, SRSF6, SRSF7, SRSF9, SYMPK, WDR33, YBX1.